One subsystem of OptFlux repository model iBP722, a genome-scale metabolic model of an organism that the file does not name: 1 reaction and 1 gene.
The model file names no subsystems; reactions are grouped by the subsystem or pathway that their identifiers have in BiGG, VMH, KEGG or MetaCyc, so a group may be only a fragment of its pathway.

1. 3-Hydroxy-2-methylpropanoate:NAD+ oxidoreductase, EC 1.1.1.31
   NAD+ + (S)-3-Hydroxyisobutyrate <-> NADH + 2-Methyl-3-oxopropanoate + H+  (cytosol)
   Genes: Asuc_0123

Subsystem: Amino acids and related molecules